LtbR regulon
Kocuria rhizophila DC2201, RegPrecise 3

Biological process: Leucine biosynthesis
Regulator family: IclR
Regulator locus tag: KRH_10310
Regulog: LtbR - Micrococcineae
Regulator type: Transcription factor
Regulation mode: repressor
Size: 6 genes in 3 operons
Method: comparative genomics reconstruction; positions are relative to the first gene's start codon

Regulated operons:
Operon ilvB-ilvN-ilvC
  Site: GGTTTCACGATGTGAGACG at -283 (score 5.3)
  ilvB (KRH_10210): Acetolactate synthase large subunit (EC 2.2.1.6)
  ilvN (KRH_10220): Acetolactate synthase small subunit (EC 2.2.1.6)
  ilvC (KRH_10230): Ketol-acid reductoisomerase (EC 1.1.1.86)
Operon ltbR
  Site: CTTCTCGCATTTTGAGACT at -32 (score 5.1)
  ltbR (KRH_10310): Leucine and tryptophan biosynthesis transcriptional regulator LtbR, IclR family
Operon leuC-leuD
  Site: AGTCTCAAAATGCGAGAAG at -138 (score 5.1)
  leuC (KRH_10320): 3-isopropylmalate dehydratase large subunit (EC 4.2.1.33)
  leuD (KRH_10330): 3-isopropylmalate dehydratase small subunit (EC 4.2.1.33)
